Pathway figure: IGF-II and proteins bearing M6P are linked by the same receptor but their binding sites are distinct
Paper: Mannose 6-phosphate receptor targeting and its applications in human diseases. Magali Gary-Bobo, et al. Curr Med Chem. ;14(28):2945-2953. PMC2793280, F1
Text mining of the figure suggests these Homo sapiens genes: IGF2, PLG, PLAUR

Caption: IGF-II and proteins bearing M6P are linked by the same receptor but their binding sites are distinct. In fact, some of the 15 homologous repeating domains of the extracytoplasmic region are responsible for the binding to M6P or IGF-II. The IGF-II binding site is contained within domain 11 (residues 1508–1566) [] and sequences in domain 13 contribute a 10 fold enhancement in IGF-II affinity []. Domains 1–3 and 7–9 contain the two high affinity M6P-binding sites with essential residues localized within domains 3 and 9 [] (). In addition, domain 5 of CI-M6PR exhibits significant sequence homology to domains 3 and 9 as well as to the extracytoplasmic region of CD-M6PR, suggesting that CI-M6PR contains a third M6P recognition site that is located in domain 5 and exhibits lower affinity than the carbohydrate-binding sites present in the two high affinity M6P-binding domains []. Even though the binding sites of M6P and IGF-II are distinct, these two ligands can reciprocally inhibit each other []. Indeed, IGF-II has been shown to decrease binding of M6P-bearing lysosomal enzymes to CI-M6PR [, ]. Similarly, β-galactosidase and cathepsin D, two lysosomal enzymes containing M6P moieties, have been shown to decrease the binding of CI-M6PR to IGF-II []. These cross-interactions that partially shield other binding sites could be caused by a steric hindrance or a conformational change in the receptor. CI-M6PR has been also shown to bind with high affinity a third type of ligand, the retinoic acid at a site that is distinct from those of M6P and IGF-II, but the precise localization of the retinoic acid binding site remains unknown. Retinoic acid exerts diverse biological effects involved in the control of cell growth in embryogenesis and oncogenesis through its binding to the nuclear retinoid receptors. The interaction of retinoic acid with CI-M6PR may modulate a retinoic acid response pathway that is important for cell growth regulation []. Immuno-fluorescence techniques have allowed to show that retinoic acid can alter the intracellular distribution of both CI-M6PR and lysosomal enzymes [].
